Reaction: Linoleoyl-CoA + Electron-transferring flavoprotein <-> Reduced electron-transferring flavoprotein + trans-2,trans-9,trans-12-Octadecatrienoyl-CoA (SABIO-RK)

Homo sapiens: With other acceptors (EC 1.3.99).
  - Linoleoyl-CoA + Electron-transferring flavoprotein => Reduced electron-transferring flavoprotein + trans-2,trans-9,trans-12-Octadecatrienoyl-CoA; rate law Michaelis-Menten; recombinant; 32 °C; concentration(Linoleoyl-CoA) 1e-07 to 4.5e-05 M, concentration(Electron-transferring flavoprotein) 1e-06 M, kcat/Km(Linoleoyl-CoA) 6200 M^-1 s^-1, Km(Linoleoyl-CoA) 2.1e-06 M